SynGO synapse annotation of Dgke
Organism: Mus musculus
Type: Gene Ontology causal activity model
Rationale: Reduced LTP in the hippocampal perforant path-dentate gyrus pathway in mice deficient of DGKE.. Experimental description: Materials and Methods Electrophysiological Recordings. Hippocampal slices were prepared from either sex of DGK-deficient mice and age-matched control mice.

Annotated activities:
1. activity of Dgke [field potential recording, knockout: PMID 11287665]
   part of: modulation of chemical synaptic transmission (occurs in glutamatergic synapse (part of hippocampal formation)) [PMID 11287665]

Gene products: Dgke